Pathway: L-histidine degradation into L-glutamate
Organism: Symbiobacterium thermophilum (strain DSM 24528 / JCM 14929 / IAM 14863 / T)

Class: Amino-acid degradation

Sub-pathway: N-formimidoyl-L-glutamate from L-histidine
Step 1 of 3: Histidine ammonia-lyase, gene hutH (STH3194), UniProt Q67JH4, EC 4.3.1.3
  L-histidine = trans-urocanate + NH4(+) [RHEA:21232]
  Location: Cytoplasm
  Evidence for the pathway: by sequence model
Step 2 of 3: Urocanate hydratase, gene hutU (STH3193), UniProt Q67JH5, EC 4.2.1.49
  4-imidazolone-5-propanoate = trans-urocanate + H2O [RHEA:13101]
  Cofactors: NAD(+)
  Location: Cytoplasm
  Evidence for the pathway: by sequence model
Step 3 of 3: Imidazolonepropionase, gene hutI (STH3191), UniProt Q67JH7, EC 3.5.2.7
  4-imidazolone-5-propanoate + H2O = N-formimidoyl-L-glutamate [RHEA:23660]
  Cofactors: Zn(2+), Fe(3+)
  Location: Cytoplasm
  Function: Catalyzes the hydrolytic cleavage of the carbon-nitrogen bond in imidazolone-5-propanoate to yield N-formimidoyl-L-glutamate. It is the third step in the universal histidine degradation pathway.
  Evidence for the pathway: by sequence model
